Organism: Streptomyces griseus

Sub-pathway: AMP from ADP
Step 1 of 1: Adenylate kinase, gene adk, UniProt P53398, EC 2.7.4.3
  AMP + ATP = 2 ADP [RHEA:12973]
  Location: Cytoplasm
  Function: Catalyzes the reversible transfer of the terminal phosphate group between ATP and AMP. Plays an important role in cellular energy homeostasis and in adenine nucleotide metabolism.
  Evidence for the pathway: by similarity

Pathway: AMP biosynthesis via salvage pathway (purine metabolism) in Streptomyces griseus.
